EC 1.14.99.38: cholesterol 25-monooxygenase

Other names: cholesterol 25-hydroxylase
Class: Oxidoreductases (EC 1.-.-.-) > Acting on paired donors, with incorporation or reduction of molecular oxygen. The oxygen incorporated need not be derived from O2 (EC 1.14.-.-) > Miscellaneous (EC 1.14.99.-)
Reaction catalysed:
- cholesterol + AH2 + O2 = 25-hydroxycholesterol + A + H2O
Rhea reactions: cholesterol + AH2 + O2 = 25-hydroxycholesterol + A + H2O (RHEA:21104)
Comments:
- Unlike most other sterol hydroxylases, this enzyme is not a cytochrome P450.
- Instead, it uses diiron cofactors to catalyze the hydroxylation of hydrophobic substrates.
- The diiron cofactor can be either Fe-O-Fe or Fe-OH-Fe and is bound to the enzyme through interactions with clustered histidine or glutamate residues.
- In cell cultures, this enzyme down-regulates cholesterol synthesis and the processing of sterol regulatory element binding proteins (SREBPs). cf. EC 1.17.99.10.
Cofactors recorded on its proteins: Fe cation (5)

Swiss-Prot proteins (5 in 5 organisms):
- Danio rerio (Zebrafish) (Brachydanio rerio): ch25h (Q5PRC0)
- Homo sapiens (Human): CH25H (O95992)
- Mus musculus (Mouse): Ch25h (Q9Z0F5)
- Rattus norvegicus (Rat): Ch25h (Q4QQV7)
- Sus scrofa (Pig): CH25H (Q4G1G8)
